Curated chemical-gene interactions, Comparative Toxicogenomics Database
Organism: Rattus norvegicus

Interactions in context:
- the compound inhibits the reaction [Dobutamine results in increased expression of HMOX1 protein] (PMID 16627864)

Effects on cell and tissue processes:
- the compound results in decreased cellular metabolic process, in Myoblasts, Cardiac, Cell Line (PMID 35738838)
- the compound results in decreased wound healing, spreading of cells, in Myoblasts, Cardiac, Cell Line (PMID 35738838)

Compound: esmolol (MeSH C036604)
